Reaction catalysed:
- Fe(II)2-[transferrin] + NAD(+) + H(+) = Fe(III)2-[transferrin] + NADH
Rhea reactions: Fe(II)2-[transferrin] + NAD(+) + H(+) = Fe(III)2-[transferrin] + NADH (RHEA:13841)

This is EC 1.16.1.2, diferric-transferrin reductase.
Other names: transferrin reductase
Class: Oxidoreductases (EC 1.-.-.-) > Oxidizing metal ions (EC 1.16.-.-) > With NAD(+) or NADP(+) as acceptor (EC 1.16.1.-)
